iCW773R: Glycerophospholipid metabolism
Organism: Corynebacterium glutamicum ATCC 13032
41 reactions and 14 genes.
The model file names no subsystems; reactions are grouped by the subsystem or pathway that their identifiers have in BiGG, VMH, KEGG or MetaCyc, so a group may be only a fragment of its pathway.

1. acyl-(acyl carrier protein):phosphate acyltransferase (C12:0)
   Dodecanoyl-ACP (n-C12:0ACP) + H+ + Phosphate → acyl carrier protein + Dodecanoly-phosphate (n-C12:0)  (cytosol)
   Genes: CGL_RS11160 [Cgl2255]

2. acyl-(acyl carrier protein):phosphate acyltransferase (C14:0)
   H+ + Myristoyl-ACP (n-C14:0ACP) + Phosphate → acyl carrier protein + Tetradecanoyl-phosphate (n-C14:0)  (cytosol)
   Genes: CGL_RS11160 [Cgl2255]

3. acylphosphatase (C14:0), EC 3.6.1.7
   H2O + Tetradecanoyl-phosphate (n-C14:0) → 2 H+ + Phosphate + tetradecanoate (n-C14:0)  (cytosol)
   Genes: CGL_RS10260 [Cgl2066]

4. acyl-(acyl carrier protein):phosphate acyltransferase (C14:1)
   H+ + Phosphate + cis-tetradec-7-enoyl-[acyl-carrier protein] (n-C14:1) → acyl carrier protein + Tetradecanoyl-phosphate (n-C14:1)  (cytosol)
   Genes: CGL_RS11160 [Cgl2255]

5. acyl-(acyl carrier protein):phosphate acyltransferase (C16:0)
   H+ + Palmitoyl-ACP (n-C16:0ACP) + Phosphate → acyl carrier protein + Hexadecanoyl-phosphate (n-C16:0)  (cytosol)
   Genes: CGL_RS11160 [Cgl2255]

6. acyl-(acyl carrier protein):phosphate acyltransferase (C16:1)
   H+ + cis-hexadec-9-enoyl-[acyl-carrier protein] (n-C16:1) + Phosphate → acyl carrier protein + Hexadecanoyl-phosphate (n-C16:1)  (cytosol)
   Genes: CGL_RS11160 [Cgl2255]

7. acyl-(acyl carrier protein):phosphate acyltransferase (C18:0)
   H+ + Octadecanoyl-ACP (n-C18:0ACP) + Phosphate → acyl carrier protein + Octadecanoyl-phosphate (n-C18:0)  (cytosol)
   Genes: CGL_RS11160 [Cgl2255]

8. acyl-(acyl carrier protein):phosphate acyltransferase (C18:1)
   H+ + cis-octadec-11-enoyl-[acyl-carrier protein] (n-C18:1) + Phosphate → acyl carrier protein + Octadecanoyl-phosphate (n-C18:1)  (cytosol)
   Genes: CGL_RS11160 [Cgl2255]

9. Glycerophosphodiester phosphodiesterase (Glycerophosphoethanolamine)1, EC 3.1.4.46
   sn-Glycero-3-phosphoethanolamine + H2O → Ethanolamine + Glycerol 3-phosphate + H+  (cytosol)
   Genes: Cgl1387 and Cgl2907

10. glycerol-3-phosphate acyltransferase (C12:0), EC 2.3.1.15
   Dodecanoyl-ACP (n-C12:0ACP) + Glycerol 3-phosphate → 1-dodecanoyl-sn-glycerol 3-phosphate + acyl carrier protein  (cytosol)
   Genes: CGL_RS06955 [Cgl1392] or Cgl2254 or cg3050 or tmaT [Cgl2858] or CGL_RS14400 [Cgl2892]

11. 1-tetradecanoyl-sn-glycerol 3-phosphate O-acyltransferase (n-C12:0), EC 2.3.1.51
   1-dodecanoyl-sn-glycerol 3-phosphate + Dodecanoyl-ACP (n-C12:0ACP) → acyl carrier protein + 1,2-didodecanoyl-sn-glycerol 3-phosphate  (cytosol)
   Genes: CGL_RS10845 [Cgl2184]

12. CDP-diacylglycerol synthetase (n-C12:0), EC 2.7.7.41
   CTP + H+ + 1,2-didodecanoyl-sn-glycerol 3-phosphate → CDP-1,2-didodecanoylglycerol + Diphosphate  (cytosol)
   Genes: Cgl2022

13. Phosphatidylglycerol synthase (n-C12:0), EC 2.7.8.5
   CDP-1,2-didodecanoylglycerol + Glycerol 3-phosphate → CMP + H+ + Phosphatidylglycerophosphate (didodecanoyl, n-C12:0)  (cytosol)
   Genes: pgsA [Cgl1669] and pgsA [Cgl1964]

14. glycerol-3-phosphate acyltransferase (C14:0), EC 2.3.1.15
   Glycerol 3-phosphate + Myristoyl-ACP (n-C14:0ACP) → 1-tetradecanoyl-sn-glycerol 3-phosphate + acyl carrier protein  (cytosol)
   Genes: CGL_RS06955 [Cgl1392] or Cgl2254 or cg3050 or tmaT [Cgl2858] or CGL_RS14400 [Cgl2892]

15. 1-tetradecanoyl-sn-glycerol 3-phosphate O-acyltransferase (n-C14:0), EC 2.3.1.51
   1-tetradecanoyl-sn-glycerol 3-phosphate + Myristoyl-ACP (n-C14:0ACP) → acyl carrier protein + 1,2-ditetradecanoyl-sn-glycerol 3-phosphate  (cytosol)
   Genes: CGL_RS10845 [Cgl2184]

16. CDP-diacylglycerol synthetase (n-C14:0), EC 2.7.7.41
   CTP + H+ + 1,2-ditetradecanoyl-sn-glycerol 3-phosphate → CDP-1,2-ditetradecanoylglycerol + Diphosphate  (cytosol)
   Genes: Cgl2022

17. Phosphatidylglycerol synthase (n-C14:0), EC 2.7.8.5
   CDP-1,2-ditetradecanoylglycerol + Glycerol 3-phosphate → CMP + H+ + Phosphatidylglycerophosphate (ditetradecanoyl, n-C14:0)  (cytosol)
   Genes: pgsA [Cgl1669] and pgsA [Cgl1964]

18. glycerol-3-phosphate acyltransferase (C14:1), EC 2.3.1.15
   Glycerol 3-phosphate + cis-tetradec-7-enoyl-[acyl-carrier protein] (n-C14:1) → 1-tetradec-7-enoyl-sn-glycerol 3-phosphate + acyl carrier protein  (cytosol)
   Genes: CGL_RS06955 [Cgl1392] or Cgl2254 or cg3050 or tmaT [Cgl2858] or CGL_RS14400 [Cgl2892]

19. 1-tetradec-7-enoyl-sn-glycerol 3-phosphate O-acyltransferase (n-C14:1), EC 2.3.1.51
   1-tetradec-7-enoyl-sn-glycerol 3-phosphate + cis-tetradec-7-enoyl-[acyl-carrier protein] (n-C14:1) → acyl carrier protein + 1,2-ditetradec-7-enoyl-sn-glycerol 3-phosphate  (cytosol)
   Genes: CGL_RS10845 [Cgl2184]

20. CDP-diacylglycerol synthetase (n-C14:1), EC 2.7.7.41
   CTP + H+ + 1,2-ditetradec-7-enoyl-sn-glycerol 3-phosphate → CDP-1,2-ditetradec-7-enoylglycerol + Diphosphate  (cytosol)
   Genes: Cgl2022

21. Phosphatidylglycerol synthase (n-C14:1), EC 2.7.8.5
   CDP-1,2-ditetradec-7-enoylglycerol + Glycerol 3-phosphate → CMP + H+ + Phosphatidylglycerophosphate (ditetradec-7-enoyl, n-C14:1)  (cytosol)
   Genes: pgsA [Cgl1669] and pgsA [Cgl1964]

22. glycerol-3-phosphate acyltransferase (C16:0), EC 2.3.1.15
   Glycerol 3-phosphate + Palmitoyl-ACP (n-C16:0ACP) → 1-hexadecanoyl-sn-glycerol 3-phosphate + acyl carrier protein  (cytosol)
   Genes: CGL_RS06955 [Cgl1392] or Cgl2254 or cg3050 or tmaT [Cgl2858] or CGL_RS14400 [Cgl2892]

23. 1-hexadecanoyl-sn-glycerol 3-phosphate O-acyltransferase (n-C16:0), EC 2.3.1.51
   1-hexadecanoyl-sn-glycerol 3-phosphate + Palmitoyl-ACP (n-C16:0ACP) → acyl carrier protein + 1,2-dihexadecanoyl-sn-glycerol 3-phosphate  (cytosol)
   Genes: CGL_RS10845 [Cgl2184]

24. CDP-diacylglycerol synthetase (n-C16:0), EC 2.7.7.41
   CTP + H+ + 1,2-dihexadecanoyl-sn-glycerol 3-phosphate → CDP-1,2-dihexadecanoylglycerol + Diphosphate  (cytosol)
   Genes: Cgl2022

25. Phosphatidylglycerol synthase (n-C16:0), EC 2.7.8.5
   CDP-1,2-dihexadecanoylglycerol + Glycerol 3-phosphate → CMP + H+ + Phosphatidylglycerophosphate (dihexadecanoyl, n-C16:0)  (cytosol)
   Genes: pgsA [Cgl1669] and pgsA [Cgl1964]

26. glycerol-3-phosphate acyltransferase (C16:1), EC 2.3.1.15
   Glycerol 3-phosphate + cis-hexadec-9-enoyl-[acyl-carrier protein] (n-C16:1) → 1-hexadec-9-enoyl-sn-glycerol 3-phosphate + acyl carrier protein  (cytosol)
   Genes: CGL_RS06955 [Cgl1392] or Cgl2254 or cg3050 or tmaT [Cgl2858] or CGL_RS14400 [Cgl2892]

27. 1-hexadec-7-enoyl-sn-glycerol 3-phosphate O-acyltransferase (n-C16:1), EC 2.3.1.51
   1-hexadec-9-enoyl-sn-glycerol 3-phosphate + cis-hexadec-9-enoyl-[acyl-carrier protein] (n-C16:1) → acyl carrier protein + 1,2-dihexadec-9-enoyl-sn-glycerol 3-phosphate  (cytosol)
   Genes: CGL_RS10845 [Cgl2184]

28. CDP-diacylglycerol synthetase (n-C16:1), EC 2.7.7.41
   CTP + H+ + 1,2-dihexadec-9-enoyl-sn-glycerol 3-phosphate → CDP-1,2-dihexadec-9-enoylglycerol + Diphosphate  (cytosol)
   Genes: Cgl2022

29. Phosphatidylglycerol synthase (n-C16:1), EC 2.7.8.5
   CDP-1,2-dihexadec-9-enoylglycerol + Glycerol 3-phosphate → CMP + H+ + Phosphatidylglycerophosphate (dihexadec-9-enoyl, n-C16:1)  (cytosol)
   Genes: pgsA [Cgl1669] and pgsA [Cgl1964]

30. glycerol-3-phosphate acyltransferase (C18:0), EC 2.3.1.15
   Glycerol 3-phosphate + Octadecanoyl-ACP (n-C18:0ACP) → 1-octadecanoyl-sn-glycerol 3-phosphate + acyl carrier protein  (cytosol)
   Genes: CGL_RS06955 [Cgl1392] or Cgl2254 or cg3050 or tmaT [Cgl2858] or CGL_RS14400 [Cgl2892]

31. 1-octadecanoyl-sn-glycerol 3-phosphate O-acyltransferase (n-C18:0), EC 2.3.1.51
   1-octadecanoyl-sn-glycerol 3-phosphate + Octadecanoyl-ACP (n-C18:0ACP) → acyl carrier protein + 1,2-dioctadecanoyl-sn-glycerol 3-phosphate  (cytosol)
   Genes: CGL_RS10845 [Cgl2184]

32. CDP-diacylglycerol synthetase (n-C18:0), EC 2.7.7.41
   CTP + H+ + 1,2-dioctadecanoyl-sn-glycerol 3-phosphate → CDP-1,2-dioctadecanoylglycerol + Diphosphate  (cytosol)
   Genes: Cgl2022

33. Phosphatidylglycerol synthase (n-C18:0), EC 2.7.8.5
   CDP-1,2-dioctadecanoylglycerol + Glycerol 3-phosphate → CMP + H+ + Phosphatidylglycerophosphate (dioctadecanoyl, n-C18:0)  (cytosol)
   Genes: pgsA [Cgl1669] and pgsA [Cgl1964]

34. Lysophospholipase L1 (2-acylglycerophosphotidate, n-C18:0), EC 3.1.1.5
   1-octadecanoyl-sn-glycerol 3-phosphate + H2O → Glycerol 3-phosphate + H+ + octadecanoate (n-C18:0)  (cytosol)
   Genes: CGL_RS00450 [Cgl0080] or CGL_RS00455 [Cgl0081]

35. glycerol-3-phosphate acyltransferase (C18:1), EC 2.3.1.15
   Glycerol 3-phosphate + cis-octadec-11-enoyl-[acyl-carrier protein] (n-C18:1) → 1-octadec-11-enoyl-sn-glycerol 3-phosphate + acyl carrier protein  (cytosol)
   Genes: CGL_RS06955 [Cgl1392] or Cgl2254 or cg3050 or tmaT [Cgl2858] or CGL_RS14400 [Cgl2892]

36. 1-octadec-7-enoyl-sn-glycerol 3-phosphate O-acyltransferase (n-C18:1), EC 2.3.1.51
   1-octadec-11-enoyl-sn-glycerol 3-phosphate + cis-octadec-11-enoyl-[acyl-carrier protein] (n-C18:1) → acyl carrier protein + 1,2-dioctadec-11-enoyl-sn-glycerol 3-phosphate  (cytosol)
   Genes: CGL_RS10845 [Cgl2184]

37. CDP-diacylglycerol synthetase (n-C18:1), EC 2.7.7.41
   CTP + H+ + 1,2-dioctadec-11-enoyl-sn-glycerol 3-phosphate → CDP-1,2-dioctadec-11-enoylglycerol + Diphosphate  (cytosol)
   Genes: Cgl2022

38. Phosphatidylglycerol synthase (n-C18:1), EC 2.7.8.5
   CDP-1,2-dioctadec-11-enoylglycerol + Glycerol 3-phosphate → CMP + H+ + Phosphatidylglycerophosphate (dioctadec-11-enoyl, n-C18:1)  (cytosol)
   Genes: pgsA [Cgl1669] and pgsA [Cgl1964]

39. Glycerophosphodiester phosphodiesterase (Glycerophosphoserine)1, EC 3.1.4.46
   Glycerophosphoserine + H2O → Glycerol 3-phosphate + H+ + L-Serine  (cytosol)
   Genes: Cgl1387 and Cgl2907

40. Glycerophosphodiester phosphodiesterase (Glycerophosphoglycerol), EC 3.1.4.46
   Glycerophosphoglycerol + H2O → Glycerol 3-phosphate + Glycerol + H+  (cytosol)
   Genes: Cgl1387 and Cgl2907

41. Glycerophosphodiester phosphodiesterase (Glycerophosphoinositol), EC 3.1.4.46
   sn-Glycero-3-phospho-1-inositol + H2O → Glycerol 3-phosphate + H+ + myo-Inositol  (cytosol)
   Genes: Cgl1387 and Cgl2907